One carbon pool by folate /// Purine metabolism in an organism that the file does not name
Subsystem of OptFlux repository model iCM925, a genome-scale metabolic model of an organism that the file does not name. It holds 1 reaction and 1 gene.

- 10fthf + gar → fgam + h + thf in the cytoplasm. Phosphoribosylglycinamide formyltransferase (EC 2.1.2.2), encoded by Cbei_1058.